stannous mesoporphyrin
Rattus norvegicus, Comparative Toxicogenomics Database, MeSH C518404

Stannous mesoporphyrin results in increased secretion of protein:
- Ccl2 (PMID 20667508)

Stannous mesoporphyrin results in increased expression of protein:
- Hmox1 (PMID 14766238)

Interactions in context:
- stannous mesoporphyrin inhibits the reaction [4-(4-(3-adamantan-1-ylureido)cyclohexyloxy)benzoic acid inhibits the reaction [Streptozocin results in increased expression of ADGRE1 protein]] (PMID 23611540)
- stannous mesoporphyrin inhibits the reaction [cobaltiprotoporphyrin inhibits the reaction [Dietary Fats results in decreased expression of and results in decreased secretion of ADIPOQ protein]] (PMID 22193921)
- stannous mesoporphyrin inhibits the reaction [cobaltiprotoporphyrin inhibits the reaction [Dietary Fats results in increased secretion of CCL2 protein]] (PMID 22193921)
- stannous mesoporphyrin inhibits the reaction [cobaltiprotoporphyrin results in decreased secretion of CCL2 protein] (PMID 20667508)
- stannous mesoporphyrin inhibits the reaction [4-(4-(3-adamantan-1-ylureido)cyclohexyloxy)benzoic acid inhibits the reaction [Streptozocin results in increased expression of FN1 protein]] (PMID 23611540)
- stannous mesoporphyrin inhibits the reaction [4-(4-(3-adamantan-1-ylureido)cyclohexyloxy)benzoic acid results in increased expression of HMOX1 protein] (PMID 23611540)
- stannous mesoporphyrin promotes the reaction [cobaltiprotoporphyrin inhibits the reaction [Dietary Fats results in decreased expression of HMOX1 protein]] (PMID 22193921)
- stannous mesoporphyrin promotes the reaction [Cyclosporine results in decreased expression of HMOX1 protein] (PMID 16181108)
- [stannous mesoporphyrin results in decreased activity of HMOX1 protein] inhibits the reaction [Cysteamine results in increased expression of SOD2 protein] (PMID 10942521)
- stannous mesoporphyrin inhibits the reaction [4-(4-(3-adamantan-1-ylureido)cyclohexyloxy)benzoic acid inhibits the reaction [Streptozocin results in increased expression of IL17A protein]] (PMID 23611540)
- stannous mesoporphyrin inhibits the reaction [cobaltiprotoporphyrin results in increased phosphorylation of NOS3 protein] (PMID 22193921)
- stannous mesoporphyrin inhibits the reaction [4-(4-(3-adamantan-1-ylureido)cyclohexyloxy)benzoic acid inhibits the reaction [Streptozocin results in increased secretion of NPHS1 protein]] (PMID 23611540)
- stannous mesoporphyrin inhibits the reaction [cobaltiprotoporphyrin inhibits the reaction [Dietary Fats results in increased expression of SRC protein modified form]] (PMID 22193921)

Effects on cell and tissue processes:
- stannous mesoporphyrin inhibits the reaction [cobaltiprotoporphyrin inhibits the reaction [Dietary Fats results in decreased activation of protein kinase B activity]], in Kidney (PMID 22193921)
- 4-(4-(3-adamantan-1-ylureido)cyclohexyloxy)benzoic acid inhibits the reaction [stannous mesoporphyrin promotes the reaction [Streptozocin results in increased DNA modification]], in Urine (PMID 23611540)
- 4-(4-(3-adamantan-1-ylureido)cyclohexyloxy)benzoic acid inhibits the reaction [stannous mesoporphyrin promotes the reaction [[Streptozocin results in increased DNA modification] which results in increased abundance of 8-Hydroxy-2'-Deoxyguanosine]], in Urine (PMID 23611540)
- stannous mesoporphyrin promotes the reaction [Streptozocin results in increased DNA modification], in Urine (PMID 23611540)
- stannous mesoporphyrin promotes the reaction [[Streptozocin results in increased DNA modification] which results in increased abundance of 8-Hydroxy-2'-Deoxyguanosine], in Urine (PMID 23611540)
- stannous mesoporphyrin inhibits the reaction [cobaltiprotoporphyrin inhibits the reaction [Dietary Fats results in increased positive regulation of blood pressure]], in Cardiovascular System (PMID 22193921)
- stannous mesoporphyrin inhibits the reaction [4-(4-(3-adamantan-1-ylureido)cyclohexyloxy)benzoic acid inhibits the reaction [Streptozocin results in increased positive regulation of macrophage chemotaxis]], in Kidney Cortex (PMID 23611540)
- stannous mesoporphyrin inhibits the reaction [cobaltiprotoporphyrin inhibits the reaction [Dietary Fats results in increased positive regulation of macrophage chemotaxis]], in Kidney (PMID 22193921)
- stannous mesoporphyrin inhibits the reaction [cobaltiprotoporphyrin inhibits the reaction [Dietary Fats results in decreased positive regulation of protein serine/threonine kinase activity]], in Kidney (PMID 22193921)
- stannous mesoporphyrin results in decreased positive regulation of response to drug, in Kidney (PMID 23611540)
- [stannous mesoporphyrin results in decreased positive regulation of response to drug] which results in decreased susceptibility to 4-(4-(3-adamantan-1-ylureido)cyclohexyloxy)benzoic acid, in Kidney (PMID 23611540)
- stannous mesoporphyrin inhibits the reaction [cobaltiprotoporphyrin inhibits the reaction [Dietary Fats results in increased positive regulation of superoxide anion generation]], in Kidney (PMID 22193921)
- stannous mesoporphyrin inhibits the reaction [cobaltiprotoporphyrin results in decreased positive regulation of superoxide anion generation], in Kidney Cortex (PMID 20667508)
- stannous mesoporphyrin results in decreased positive regulation of superoxide anion generation, in Kidney Cortex (PMID 20667508)
